Curated chemical-gene interactions, Comparative Toxicogenomics Database
Organism: Rattus norvegicus

The compound affects the expression of mRNA:
- Hmox1 (PMID 22954530)

Compound: N-isopropyl-N-phenyl-4-phenylenediamine (MeSH C014627)
